gadd45ba (ZFIN:ZDB-GENE-040426-1971)
Organism: Danio rerio
Type: Gene Ontology causal activity model

Annotated activities:
- gadd45ba acts causally upstream of or within somitogenesis [genetic interaction: PMID 15623554]
- gadd45ba acts causally upstream of or within regulation of podocyte apoptotic process [mutant phenotype: PMID 30022148]
- gadd45ba acts causally upstream of or within response to methylmercury [direct assay: PMID 15984772]
- gadd45ba acts causally upstream of or within response to cadmium ion [expression pattern: PMID 16799861]